PDR8 regulon
Saccharomyces cerevisiae S288C, Gene Ontology annotations (SGD)

Regulator gene: S000004256, Pdr8p

Activated targets (6):
- PDR15 (S000002814), ATP-binding cassette multidrug transporter PDR15: target of positive regulation of transcription by RNA polymerase II, mutant phenotype, during or as part of cellular response to stress, PMID 12529331
- SNG1 (S000003429), Sng1p: target of positive regulation of transcription by RNA polymerase II, mutant phenotype, during or as part of cellular response to stress, PMID 12529331
- AZR1 (S000003456), azole transporter: target of positive regulation of transcription by RNA polymerase II, mutant phenotype, during or as part of cellular response to stress, PMID 12529331
- YOR1 (S000003513), ATP-binding cassette transporter YOR1: target of positive regulation of transcription by RNA polymerase II, mutant phenotype, during or as part of cellular response to stress, PMID 12529331
- IMA5 (S000003752), oligo-1,6-glucosidase IMA5: target of positive regulation of transcription by RNA polymerase II, mutant phenotype, during or as part of cellular response to stress, PMID 12529331
- YLL056C (S000003979), uncharacterized protein: target of positive regulation of transcription by RNA polymerase II, mutant phenotype, during or as part of cellular response to stress, PMID 12529331
